Organism: Escherichia coli O45:K1 (strain S88 / ExPEC)

Sub-pathway: 5-amino-1-(5-phospho-D-ribosyl)imidazole from N(2)-formyl-N(1)-(5-phospho-D-ribosyl)glycinamide
Step 2 of 2: Phosphoribosylformylglycinamidine cyclo-ligase, gene purM (ECS88_2671), UniProt B7MHY0, EC 6.3.3.1
  2-formamido-N(1)-(5-O-phospho-beta-D-ribosyl)acetamidine + ATP = 5-amino-1-(5-phospho-beta-D-ribosyl)imidazole + ADP + phosphate + H(+) [RHEA:23032]
  Location: Cytoplasm
  Evidence for the pathway: by sequence model

Sub-pathway: 5-amino-1-(5-phospho-D-ribosyl)imidazole-4-carboxamide from 5-amino-1-(5-phospho-D-ribosyl)imidazole-4-carboxylate
Step 1 of 2: Phosphoribosylaminoimidazole-succinocarboxamide synthase, gene purC (ECS88_2658), UniProt B7MHW9, EC 6.3.2.6
  5-amino-1-(5-phospho-D-ribosyl)imidazole-4-carboxylate + L-aspartate + ATP = (2S)-2-[5-amino-1-(5-phospho-beta-D-ribosyl)imidazole-4-carboxamido]succinate + ADP + phosphate + 2 H(+) [RHEA:22628]
  Evidence for the pathway: by sequence model

Sub-pathway: 5-formamido-1-(5-phospho-D-ribosyl)imidazole-4-carboxamide from 5-amino-1-(5-phospho-D-ribosyl)imidazole-4-carboxamide (10-formyl THF route)
Step 1 of 1: Bifunctional purine biosynthesis protein PurH, gene purH (ECS88_4467), UniProt B7MIZ2, EC 2.1.2.3, 3.5.4.10
  (6R)-10-formyltetrahydrofolate + 5-amino-1-(5-phospho-beta-D-ribosyl)imidazole-4-carboxamide = 5-formamido-1-(5-phospho-D-ribosyl)imidazole-4-carboxamide + (6S)-5,6,7,8-tetrahydrofolate [RHEA:22192]
  IMP + H2O = 5-formamido-1-(5-phospho-D-ribosyl)imidazole-4-carboxamide [RHEA:18445]
  Evidence for the pathway: by sequence model

Sub-pathway: IMP from 5-formamido-1-(5-phospho-D-ribosyl)imidazole-4-carboxamide
Step 1 of 1: Bifunctional purine biosynthesis protein PurH, gene purH (ECS88_4467), UniProt B7MIZ2, EC 2.1.2.3, 3.5.4.10
  (6R)-10-formyltetrahydrofolate + 5-amino-1-(5-phospho-beta-D-ribosyl)imidazole-4-carboxamide = 5-formamido-1-(5-phospho-D-ribosyl)imidazole-4-carboxamide + (6S)-5,6,7,8-tetrahydrofolate [RHEA:22192]
  IMP + H2O = 5-formamido-1-(5-phospho-D-ribosyl)imidazole-4-carboxamide [RHEA:18445]
  Evidence for the pathway: by sequence model

Pathway: IMP biosynthesis via de novo pathway (purine metabolism) in Escherichia coli O45:K1 (strain S88 / ExPEC).
